A KEGG ortholog group

## Pathways
Axon guidance (map04360)

The ortholog described above: regulator of G-protein signalling 3
KEGG ortholog K07524
Symbol: RGS3

## Genes in model organisms
Homo sapiens (human): RGS3
Mus musculus (house mouse): Rgs3
Rattus norvegicus (rat): Rgs3
Danio rerio (zebrafish): rgs3b

## Cross-references
GO: 0005096

## References
Lu Q et al. Ephrin-B reverse signaling is mediated by a novel PDZ-RGS protein and selectively inhibits G protein-coupled chemoattraction. Cell 105:69-79 (2001) PMID:11301003
De Vries L et al. The regulator of G protein signaling family. Annu Rev Pharmacol Toxicol 40:235-71 (2000) PMID:10836135
